Organism: Homo sapiens
Location: Cytoplasm; cytoskeleton
General function: Involved in actin binding
Specific function: Ca(2+)-regulated actin-binding protein
Domains: Gelsolin (PF00626), VHP (PF02209)

Associated metabolites:
Calcium; Dextran

Gene Ontology:
Function: actin binding; protein binding; binding; cytoskeletal protein binding
Process: cytoskeleton organization; cellular component organization at cellular level; cellular process; organelle organization

References:
PMID 14702039, PMID 15815621, PMID 2846586, PMID 3453110

Protein: Villin-1 (gene VIL1, UniProt P09327, HMDBP08100, locus 2q35)